L10_leader regulon
Streptococcus agalactiae 2603V/R, RegPrecise 3

Biological process: Ribosome biogenesis
Regulator family: RF00557
Regulog: L10_leader - Streptococcaceae
Regulator type: RNA regulatory element
Size: 2 genes in 1 operons
Method: comparative genomics reconstruction; positions are relative to the first gene's start codon

Regulated operons:
Operon rplJ-rplL
  Element: AAGTTTCTGATGAAA... at -164 (score 78.5)
  rplJ (SAG1302): LSU ribosomal protein L10p (P0)
  rplL (SAG1301): LSU ribosomal protein L7/L12 (P1/P2)
